Drug: Proroxan hydrochloride (USAN)
KEGG drug D05641

Properties
- Formula: C21H23NO3. HCl
- Exact mass: 373.1445
- Mol weight: 373.87

Efficacy
- Antidepressant

Comment
- Names previously used: Pyrroxane, Pirroksan.
- Anti-adrenergic (alpha-receptor)

Cross-references
- CAS: 33025-33-1
- PubChem: 47207303
- LigandBox: D05641
- NIKKAJI: J441.401B
